Alkaloid biosynthesis in Penicillium fellutanum (part 2 of 2)

Class: Alkaloid biosynthesis

Member: Prenyltransferase phqJ, gene phqJ, UniProt L0E301, EC 2.5.1.-
  Function: Prenyltransferase; part of the gene cluster that mediates the biosynthesis of paraherquamide, a fungal indole alkaloid that belongs to a family of natural products containing a characteristic bicyclo[2.2.2]diazaoctane core (PubMed:23213353). The first steps in the biosynthesis of paraherquamide is the production of the beta-methyl-proline precursor from L-isoleucine (Probable). They require oxidation of a terminally hydroxylated L-isoleucine to the corresponding aldehyde by enzymes which have still to be identified (Probable). Spontaneous cyclization and dehydration would yield the 4-methyl pyrolline-5-carboxylic acid, which is then reduced by the pyrroline-5-carboxylate reductase phqD leading to the beta-methyl-proline precursor (Probable). The next step of paraherquamide biosynthesis involves coupling of beta-methyl-proline and L-tryptophan by the bimodular NRPS phqB, to produce a monooxopiperazine intermediate (Probable). The reductase (R) domain of phqB utilizes NADPH for hydride transfer to reduce the thioester bond of the T domain-tethered linear dipeptide to a hemithioaminal intermediate, which spontaneously cleaves the C-S bond to release the aldehyde product (PubMed:31548667). This compound undergoes spontaneous cyclization and dehydration to give a dienamine which is reverse prenylated at C-2 by the reverse prenyltransferase phqJ (Probable). The other prenyltransferase present in the cluster, phqI may be a redundant gene in the pathway (Probable). During biosynthetic assembly, the key step to produce the polycyclic core is catalyzed by the bifunctional reductase and intramolecular [4+2] Diels-Alderase, phqE, resulting in formation of the [2.2.2] diazaoctane intermediate preparaherquamide (PubMed:31548667). Following formation of preparaherquamide, an indole 2,3-epoxidation-initiated pinacol-like rearrangement is catalyzed by the phqK FAD-dependent monooxygenase (Probable). The prenyltransferase phqA, the cytochrome P450 monooxygenase phqL, and the FAD-linked oxidoreductase phqH (or the cytochrome P450 monooxygenase phqM), are proposed to be involved in the formation of the pyran ring (Probable). The FAD-dependent monooxygenase phqK is likely responsible for generation of the spiro-oxindole, and the N-methylation is likely mediated by the phqN methyltransferase leading to the isolable natural product paraherquamide F (Probable). However, the order of these biosynthetic steps has still to be determined (Probable). In late-stage paraherquamide biosynthesis, the third P450 monooxygenase, phqO, is probably responsible for the C-14 hydroxylation, transforming paraherquamide F to paraherquamide G, and paraherquamide E to the final product paraherquamide A (Probable). The expansion from the 6-membered ring pyran (in paraherquamides F and G) to the 7-membered dioxepin ring (in paraherquamides A and E) represents a poorly understood but intriguing process that probably involves the 2-oxoglutarate-dependent dioxygenase phqC (Probable). Finally, the remaining members of the paraherquamide cluster, including phqI as well as phqM (or phqH), do not have a clearly prescribed role and appear to be redundant (Probable).
  Evidence for the pathway: curator inference (PMID:23213353)
Member: FAD-dependent monooxygenase phqK, gene phqK, UniProt L0E4H0, EC 1.-.-.-
  Cofactors: FAD
  Function: FAD-dependent monooxygenase; part of the gene cluster that mediates the biosynthesis of paraherquamide, a fungal indole alkaloid that belongs to a family of natural products containing a characteristic bicyclo[2.2.2]diazaoctane core (PubMed:23213353, PubMed:31904957). Within the pathway, phqK catalyzes spirocycle formation through two parallel pathways in the biosynthesis of paraherquamides A and G, using as substrates paraherquamides K and L, with paraherquamide L, bearing the dioxepin, being likely the favored substrate (PubMed:31904957). The first steps in the biosynthesis of paraherquamide is the production of the beta-methyl-proline precursor from L-isoleucine. They require oxidation of a terminally hydroxylated L-isoleucine to the corresponding aldehyde by enzymes which have still to be identified. Spontaneous cyclization and dehydration would yield the 4-methyl pyrolline-5-carboxylic acid, which is then reduced by the pyrroline-5-carboxylate reductase phqD leading to the beta-methyl-proline precursor. The next step of paraherquamide biosynthesis involves coupling of beta-methyl-proline and L-tryptophan by the bimodular NRPS phqB, to produce a monooxopiperazine intermediate. The reductase (R) domain of phqB utilizes NADPH for hydride transfer to reduce the thioester bond of the T domain-tethered linear dipeptide to a hemithioaminal intermediate, which spontaneously cleaves the C-S bond to release the aldehyde product. This compound undergoes spontaneous cyclization and dehydration to give a dienamine which is reverse prenylated at C-2 by the reverse prenyltransferase phqJ. The other prenyltransferase present in the cluster, phqI may be a redundant gene in the pathway. During biosynthetic assembly, the key step to produce the polycyclic core is catalyzed by the bifunctional reductase and intramolecular [4+2] Diels-Alderase, phqE, resulting in formation of the [2.2.2] diazaoctane intermediate preparaherquamide. Following formation of preparaherquamide, an indole 2,3-epoxidation-initiated pinacol-like rearrangement is catalyzed by the phqK FAD-dependent monooxygenase. The prenyltransferase phqA, the cytochrome P450 monooxygenase phqL, and the FAD-linked oxidoreductase phqH (or the cytochrome P450 monooxygenase phqM), are proposed to be involved in the formation of the pyran ring. The FAD-dependent monooxygenase phqK is likely responsible for generation of the spiro-oxindole, and the N-methylation is likely mediated by the phqN methyltransferase leading to the isolable natural product paraherquamide F. However, the order of these biosynthetic steps has still to be determined. In late-stage paraherquamide biosynthesis, the third P450 monooxygenase, phqO, is probably responsible for the C-14 hydroxylation, transforming paraherquamide F to paraherquamide G, and paraherquamide E to the final product paraherquamide A. The expansion from the 6-membered ring pyran (in paraherquamides F and G) to the 7-membered dioxepin ring (in paraherquamides A and E) represents a poorly understood but intriguing process that probably involves the 2-oxoglutarate-dependent dioxygenase phqC. Finally, the remaining members of the paraherquamide cluster, including phqI as well as phqM (or phqH), do not have a clearly prescribed role and appear to be redundant (Probable).
  Evidence for the pathway: experimental (PMID:31904957)
Member: Cytochrome P450 monooxygenase phqL, gene phqL, UniProt L0E2V1, EC 1.-.-.-
  Cofactors: heme
  Location: Membrane; Multi-pass membrane protein
  Function: Cytochrome P450 monooxygenase; part of the gene cluster that mediates the biosynthesis of paraherquamide, a fungal indole alkaloid that belongs to a family of natural products containing a characteristic bicyclo[2.2.2]diazaoctane core (PubMed:23213353). The first steps in the biosynthesis of paraherquamide is the production of the beta-methyl-proline precursor from L-isoleucine (Probable). They require oxidation of a terminally hydroxylated L-isoleucine to the corresponding aldehyde by enzymes which have still to be identified (Probable). Spontaneous cyclization and dehydration would yield the 4-methyl pyrolline-5-carboxylic acid, which is then reduced by the pyrroline-5-carboxylate reductase phqD leading to the beta-methyl-proline precursor (Probable). The next step of paraherquamide biosynthesis involves coupling of beta-methyl-proline and L-tryptophan by the bimodular NRPS phqB, to produce a monooxopiperazine intermediate (Probable). The reductase (R) domain of phqB utilizes NADPH for hydride transfer to reduce the thioester bond of the T domain-tethered linear dipeptide to a hemithioaminal intermediate, which spontaneously cleaves the C-S bond to release the aldehyde product (PubMed:31548667). This compound undergoes spontaneous cyclization and dehydration to give a dienamine which is reverse prenylated at C-2 by the reverse prenyltransferase phqJ (Probable). The other prenyltransferase present in the cluster, phqI may be a redundant gene in the pathway (Probable). During biosynthetic assembly, the key step to produce the polycyclic core is catalyzed by the bifunctional reductase and intramolecular [4+2] Diels-Alderase, phqE, resulting in formation of the [2.2.2] diazaoctane intermediate preparaherquamide (PubMed:31548667). Following formation of preparaherquamide, an indole 2,3-epoxidation-initiated pinacol-like rearrangement is catalyzed by the phqK FAD-dependent monooxygenase (Probable). The prenyltransferase phqA, the cytochrome P450 monooxygenase phqL, and the FAD-linked oxidoreductase phqH (or the cytochrome P450 monooxygenase phqM), are proposed to be involved in the formation of the pyran ring (Probable). The FAD-dependent monooxygenase phqK is likely responsible for generation of the spiro-oxindole, and the N-methylation is likely mediated by the phqN methyltransferase leading to the isolable natural product paraherquamide F (Probable). However, the order of these biosynthetic steps has still to be determined (Probable). In late-stage paraherquamide biosynthesis, the third P450 monooxygenase, phqO, is probably responsible for the C-14 hydroxylation, transforming paraherquamide F to paraherquamide G, and paraherquamide E to the final product paraherquamide A (Probable). The expansion from the 6-membered ring pyran (in paraherquamides F and G) to the 7-membered dioxepin ring (in paraherquamides A and E) represents a poorly understood but intriguing process that probably involves the 2-oxoglutarate-dependent dioxygenase phqC (Probable). Finally, the remaining members of the paraherquamide cluster, including phqI as well as phqM (or phqH), do not have a clearly prescribed role and appear to be redundant (Probable).
  Evidence for the pathway: curator inference (PMID:23213353)
Member: Cytochrome P450 monooxygenase phqM, gene phqM, UniProt L0E2R0, EC 1.-.-.-
  Cofactors: heme
  Function: Cytochrome P450 monooxygenase; part of the gene cluster that mediates the biosynthesis of paraherquamide, a fungal indole alkaloid that belongs to a family of natural products containing a characteristic bicyclo[2.2.2]diazaoctane core (PubMed:23213353). The first steps in the biosynthesis of paraherquamide is the production of the beta-methyl-proline precursor from L-isoleucine (Probable). They require oxidation of a terminally hydroxylated L-isoleucine to the corresponding aldehyde by enzymes which have still to be identified (Probable). Spontaneous cyclization and dehydration would yield the 4-methyl pyrolline-5-carboxylic acid, which is then reduced by the pyrroline-5-carboxylate reductase phqD leading to the beta-methyl-proline precursor (Probable). The next step of paraherquamide biosynthesis involves coupling of beta-methyl-proline and L-tryptophan by the bimodular NRPS phqB, to produce a monooxopiperazine intermediate (Probable). The reductase (R) domain of phqB utilizes NADPH for hydride transfer to reduce the thioester bond of the T domain-tethered linear dipeptide to a hemithioaminal intermediate, which spontaneously cleaves the C-S bond to release the aldehyde product (PubMed:31548667). This compound undergoes spontaneous cyclization and dehydration to give a dienamine which is reverse prenylated at C-2 by the reverse prenyltransferase phqJ (Probable). The other prenyltransferase present in the cluster, phqI may be a redundant gene in the pathway (Probable). During biosynthetic assembly, the key step to produce the polycyclic core is catalyzed by the bifunctional reductase and intramolecular [4+2] Diels-Alderase, phqE, resulting in formation of the [2.2.2] diazaoctane intermediate preparaherquamide (PubMed:31548667). Following formation of preparaherquamide, an indole 2,3-epoxidation-initiated pinacol-like rearrangement is catalyzed by the phqK FAD-dependent monooxygenase (Probable). The prenyltransferase phqA, the cytochrome P450 monooxygenase phqL, and the FAD-linked oxidoreductase phqH (or the cytochrome P450 monooxygenase phqM), are proposed to be involved in the formation of the pyran ring (Probable). The FAD-dependent monooxygenase phqK is likely responsible for generation of the spiro-oxindole, and the N-methylation is likely mediated by the phqN methyltransferase leading to the isolable natural product paraherquamide F (Probable). However, the order of these biosynthetic steps has still to be determined (Probable). In late-stage paraherquamide biosynthesis, the third P450 monooxygenase, phqO, is probably responsible for the C-14 hydroxylation, transforming paraherquamide F to paraherquamide G, and paraherquamide E to the final product paraherquamide A (Probable). The expansion from the 6-membered ring pyran (in paraherquamides F and G) to the 7-membered dioxepin ring (in paraherquamides A and E) represents a poorly understood but intriguing process that probably involves the 2-oxoglutarate-dependent dioxygenase phqC (Probable). Finally, the remaining members of the paraherquamide cluster, including phqI as well as phqM (or phqH), do not have a clearly prescribed role and appear to be redundant (Probable).
  Evidence for the pathway: curator inference (PMID:23213353)
Member: Methyltransferase phqN, gene phqN, UniProt L0E172, EC 2.1.1.-
  Function: Methyltransferase; part of the gene cluster that mediates the biosynthesis of paraherquamide, a fungal indole alkaloid that belongs to a family of natural products containing a characteristic bicyclo[2.2.2]diazaoctane core (PubMed:23213353). The first steps in the biosynthesis of paraherquamide is the production of the beta-methyl-proline precursor from L-isoleucine (Probable). They require oxidation of a terminally hydroxylated L-isoleucine to the corresponding aldehyde by enzymes which have still to be identified (Probable). Spontaneous cyclization and dehydration would yield the 4-methyl pyrolline-5-carboxylic acid, which is then reduced by the pyrroline-5-carboxylate reductase phqD leading to the beta-methyl-proline precursor (Probable). The next step of paraherquamide biosynthesis involves coupling of beta-methyl-proline and L-tryptophan by the bimodular NRPS phqB, to produce a monooxopiperazine intermediate (Probable). The reductase (R) domain of phqB utilizes NADPH for hydride transfer to reduce the thioester bond of the T domain-tethered linear dipeptide to a hemithioaminal intermediate, which spontaneously cleaves the C-S bond to release the aldehyde product (PubMed:31548667). This compound undergoes spontaneous cyclization and dehydration to give a dienamine which is reverse prenylated at C-2 by the reverse prenyltransferase phqJ (Probable). The other prenyltransferase present in the cluster, phqI may be a redundant gene in the pathway (Probable). During biosynthetic assembly, the key step to produce the polycyclic core is catalyzed by the bifunctional reductase and intramolecular [4+2] Diels-Alderase, phqE, resulting in formation of the [2.2.2] diazaoctane intermediate preparaherquamide (PubMed:31548667). Following formation of preparaherquamide, an indole 2,3-epoxidation-initiated pinacol-like rearrangement is catalyzed by the phqK FAD-dependent monooxygenase (Probable). The prenyltransferase phqA, the cytochrome P450 monooxygenase phqL, and the FAD-linked oxidoreductase phqH (or the cytochrome P450 monooxygenase phqM), are proposed to be involved in the formation of the pyran ring (Probable). The FAD-dependent monooxygenase phqK is likely responsible for generation of the spiro-oxindole, and the N-methylation is likely mediated by the phqN methyltransferase leading to the isolable natural product paraherquamide F (Probable). However, the order of these biosynthetic steps has still to be determined (Probable). In late-stage paraherquamide biosynthesis, the third P450 monooxygenase, phqO, is probably responsible for the C-14 hydroxylation, transforming paraherquamide F to paraherquamide G, and paraherquamide E to the final product paraherquamide A (Probable). The expansion from the 6-membered ring pyran (in paraherquamides F and G) to the 7-membered dioxepin ring (in paraherquamides A and E) represents a poorly understood but intriguing process that probably involves the 2-oxoglutarate-dependent dioxygenase phqC (Probable). Finally, the remaining members of the paraherquamide cluster, including phqI as well as phqM (or phqH), do not have a clearly prescribed role and appear to be redundant (Probable).
  Evidence for the pathway: curator inference (PMID:23213353)
Member: Cytochrome P450 monooxygenase phqO, gene phqO, UniProt L0E307, EC 1.-.-.-
  Cofactors: heme
  Function: Cytochrome P450 monooxygenase; part of the gene cluster that mediates the biosynthesis of paraherquamide, a fungal indole alkaloid that belongs to a family of natural products containing a characteristic bicyclo[2.2.2]diazaoctane core (PubMed:23213353). The first steps in the biosynthesis of paraherquamide is the production of the beta-methyl-proline precursor from L-isoleucine (Probable). They require oxidation of a terminally hydroxylated L-isoleucine to the corresponding aldehyde by enzymes which have still to be identified (Probable). Spontaneous cyclization and dehydration would yield the 4-methyl pyrolline-5-carboxylic acid, which is then reduced by the pyrroline-5-carboxylate reductase phqD leading to the beta-methyl-proline precursor (Probable). The next step of paraherquamide biosynthesis involves coupling of beta-methyl-proline and L-tryptophan by the bimodular NRPS phqB, to produce a monooxopiperazine intermediate (Probable). The reductase (R) domain of phqB utilizes NADPH for hydride transfer to reduce the thioester bond of the T domain-tethered linear dipeptide to a hemithioaminal intermediate, which spontaneously cleaves the C-S bond to release the aldehyde product (PubMed:31548667). This compound undergoes spontaneous cyclization and dehydration to give a dienamine which is reverse prenylated at C-2 by the reverse prenyltransferase phqJ (Probable). The other prenyltransferase present in the cluster, phqI may be a redundant gene in the pathway (Probable). During biosynthetic assembly, the key step to produce the polycyclic core is catalyzed by the bifunctional reductase and intramolecular [4+2] Diels-Alderase, phqE, resulting in formation of the [2.2.2] diazaoctane intermediate preparaherquamide (PubMed:31548667). Following formation of preparaherquamide, an indole 2,3-epoxidation-initiated pinacol-like rearrangement is catalyzed by the phqK FAD-dependent monooxygenase (Probable). The prenyltransferase phqA, the cytochrome P450 monooxygenase phqL, and the FAD-linked oxidoreductase phqH (or the cytochrome P450 monooxygenase phqM), are proposed to be involved in the formation of the pyran ring (Probable). The FAD-dependent monooxygenase phqK is likely responsible for generation of the spiro-oxindole, and the N-methylation is likely mediated by the phqN methyltransferase leading to the isolable natural product paraherquamide F (Probable). However, the order of these biosynthetic steps has still to be determined (Probable). In late-stage paraherquamide biosynthesis, the third P450 monooxygenase, phqO, is probably responsible for the C-14 hydroxylation, transforming paraherquamide F to paraherquamide G, and paraherquamide E to the final product paraherquamide A (Probable). The expansion from the 6-membered ring pyran (in paraherquamides F and G) to the 7-membered dioxepin ring (in paraherquamides A and E) represents a poorly understood but intriguing process that probably involves the 2-oxoglutarate-dependent dioxygenase phqC (Probable). Finally, the remaining members of the paraherquamide cluster, including phqI as well as phqM (or phqH), do not have a clearly prescribed role and appear to be redundant (Probable).
  Evidence for the pathway: curator inference (PMID:23213353)
